MNXR195420: Isovaleryl CoA synthetase

Reaction: 3-Methylbutanoic acid (MNXM1137663) + ATP (MNXM3) + CoA (MNXM727276) = diphosphate (MNXM11) + 3-methylbutanoyl-CoA (MNXM1363975) + AMP (MNXM728294)
Not balanced or not checked.

The same reaction in each source database:
- BiGG IVCS (Isovaleryl CoA synthetase): AMP C10H12N5O7P + Diphosphate + Isovaleryl-CoA = ATP C10H12N5O13P3 + Coenzyme A + 3-Methylbutanoic acid
